MNXR116746: RXN-11159.c

Reaction: menaquinol-10 + Acceptor = menaquinone-10 + a reduced two electron carrier
Not balanced or not checked.

The same reaction in each source database:
- MetaCyc RXN-11159: menaquinol-10 + an oxidized electron carrier = menaquinone-10 + a reduced two electron carrier
- ModelSEED rxn21445 (RXN-11159.c): Acceptor + MKH2-10 = MK-10 + Donor-H2
